Saxagliptin Drug Metabolism Action Pathway (PW145705)

Organism: Homo sapiens
Category: Drug Action

Compounds and other labels in the diagram:
Saxagliptin